Biosynthesis of kinamycin
Offloading Role of a Discrete Thioesterase in Type II Polyketide Biosynthesis. Kangmin Hua, et al. mBio. 2020 Sep-Oct;11(5):e01334-20. PMC7492732, FIG 1

Biosynthesis of kinamycin. (A) Kinamycin biosynthetic gene cluster in Streptomyces galtieri Sgt26. The genes related with the biosynthesis of the dehydrorabelomycin are marked with green, and alpS is highlighted in red. (B) The proposed biosynthetic pathway of kinamycin.

Possible Homo sapiens genes, matched automatically to the figure's text: ALPL, ALPI, AIP
